One subsystem of iAM_Pv461, a genome-scale metabolic model of Plasmodium vivax Sal-1: 1 reaction and 1 gene.
The model file names no subsystems; reactions are grouped by the subsystem or pathway that their identifiers have in BiGG, VMH, KEGG or MetaCyc, so a group may be only a fragment of its pathway.

1. R05611
   All-trans-Heptaprenyl diphosphate + Isopentenyl diphosphate => All-trans-Octaprenyl diphosphate + Diphosphate  (cytosol)
   Genes: PVX_003575

Subsystem: Ubiquinone and other terpenoid-quinone biosynthesis